erastin (part 3 of 3)
Homo sapiens, Comparative Toxicogenomics Database, MeSH C477224

- erastin results in decreased glutathione peroxidase activity, in Skin, Cell Line, Tumor (PMID 24439385)
- dorsomorphin inhibits the reaction [SIRT3 protein promotes the reaction [erastin results in increased iron import into cell]], in HCT116 Cells (PMID 39291655)
- erastin results in increased iron import into cell, in Hep G2 Cells (PMID 37419272)
- Resveratrol inhibits the reaction [erastin results in increased iron import into cell], in Hep G2 Cells (PMID 37419272)
- Sirolimus inhibits the reaction [SIRT3 protein promotes the reaction [erastin results in increased iron import into cell]], in HCT116 Cells (PMID 39291655)
- SIRT3 protein promotes the reaction [erastin results in increased iron import into cell], in HCT116 Cells (PMID 39291655)
- SLC7A11 protein inhibits the reaction [SIRT3 protein promotes the reaction [erastin results in increased iron import into cell]], in HCT116 Cells (PMID 39291655)
- erastin affects iron ion homeostasis, in Hep G2 Cells, Intracellular Space (PMID 31323261)
- SESN2 protein inhibits the reaction [erastin affects iron ion homeostasis], in Hep G2 Cells, Intracellular Space (PMID 31323261)
- erastin affects the reaction [FXN protein affects the reaction [[[CYP2E1 protein affects the susceptibility to Ethanol] which affects lipid catabolic process] which affects the oxidation of C11-BODIPY(581-591)]], in Hep G2 Cells (PMID 33017621)
- erastin results in increased lipid catabolic process, in B-Lymphocytes, Cell Line, Tumor (PMID 24439385)
- erastin results in increased lipid catabolic process, in Kidney, Cell Line, Tumor (PMID 24439385)
- erastin results in increased lipid catabolic process, in Hep G2 Cells, Intracellular Space (PMID 31323261)
- [erastin results in increased lipid catabolic process] which results in increased abundance of Malondialdehyde, in Hep G2 Cells, Intracellular Space (PMID 31323261)
- SESN2 protein inhibits the reaction [[erastin results in increased lipid catabolic process] which results in increased abundance of Malondialdehyde], in Hep G2 Cells, Intracellular Space (PMID 31323261)
- 4-hydroxybenzoic acid inhibits the reaction [erastin results in increased lipid oxidation], in Hep G2 Cells (PMID 39389441)
- AHR protein affects the reaction [erastin results in increased lipid oxidation], in Bronchi, Epithelial Cells, Cell Line, Transformed (PMID 38641223)
- AR protein affects the reaction [[erastin results in increased lipid oxidation] which results in increased abundance of Malondialdehyde], in Prostate, Cell Line, Tumor (PMID 39309439)
- astaxanthine inhibits the reaction [[erastin results in increased lipid oxidation] which results in increased abundance of Malondialdehyde], in Lens, Crystalline, Epithelial Cells, Cell Line (PMID 37648051)
- [cobaltous chloride results in decreased abundance of Oxygen] inhibits the reaction [[erastin results in increased lipid oxidation] which results in increased abundance of Malondialdehyde], in HeLa Cells (PMID 38727079)
- [cobaltous chloride results in increased abundance of Oxygen] inhibits the reaction [[erastin results in increased lipid oxidation] which results in increased abundance of Malondialdehyde], in Cervix Uteri, Cell Line, Tumor (PMID 38727079)
- cordycepin inhibits the reaction [[erastin results in increased lipid oxidation] which results in increased abundance of Malondialdehyde], in Kidney Tubules, Proximal, Cell Line, Transformed (PMID 38014886)
- erastin promotes the reaction [[darolutamide results in increased lipid oxidation] which results in increased abundance of Malondialdehyde], in Prostate, Cell Line, Tumor (PMID 39309439)
- erastin results in increased lipid oxidation, in Lens, Crystalline, Epithelial Cells, Cell Line (PMID 37648051)
- erastin results in increased lipid oxidation, in Bronchi, Epithelial Cells, Cell Line, Transformed (PMID 38641223)
- erastin results in increased lipid oxidation, in Salivary Glands, Cell Line, Tumor (PMID 38253083)
- erastin results in increased lipid oxidation, in Kidney Tubules, Proximal, Cell Line, Transformed (PMID 38014886)
- erastin results in increased lipid oxidation, in Hep G2 Cells (PMID 39389441, 39983889)
- erastin results in increased lipid oxidation, in Prostate, Cell Line, Tumor (PMID 39309439)
- erastin results in increased lipid oxidation, in Cervix Uteri, Cell Line, Tumor (PMID 38727079)
- erastin results in increased lipid oxidation, in HeLa Cells (PMID 38727079)
- erastin results in increased lipid oxidation, in Tongue, Cell Line, Tumor (PMID 40009568)
- [erastin results in increased lipid oxidation] which results in increased abundance of Lipid Peroxides, in Hep G2 Cells (PMID 39983889)
- [erastin results in increased lipid oxidation] which results in increased abundance of Malondialdehyde, in Lens, Crystalline, Epithelial Cells, Cell Line (PMID 37648051)
- [erastin results in increased lipid oxidation] which results in increased abundance of Malondialdehyde, in Salivary Glands, Cell Line, Tumor (PMID 38253083)
- [erastin results in increased lipid oxidation] which results in increased abundance of Malondialdehyde, in Kidney Tubules, Proximal, Cell Line, Transformed (PMID 38014886)
- [erastin results in increased lipid oxidation] which results in increased abundance of Malondialdehyde, in Prostate, Cell Line, Tumor (PMID 39309439)
- [erastin results in increased lipid oxidation] which results in increased abundance of Malondialdehyde, in Cervix Uteri, Cell Line, Tumor (PMID 38727079)
- [erastin results in increased lipid oxidation] which results in increased abundance of Malondialdehyde, in HeLa Cells (PMID 38727079)
- [erastin results in increased lipid oxidation] which results in increased abundance of Malondialdehyde, in Tongue, Cell Line, Tumor (PMID 40009568)
- FASN protein affects the reaction [[erastin results in increased lipid oxidation] which results in increased abundance of Malondialdehyde], in Prostate, Cell Line, Tumor (PMID 39309439)
- ferrostatin-1 affects the reaction [KDM4A protein affects the reaction [[cobaltous chloride results in decreased abundance of Oxygen] inhibits the reaction [[erastin results in increased lipid oxidation] which results in increased abundance of Malondialdehyde]]], in HeLa Cells (PMID 38727079)
- ferrostatin-1 affects the reaction [KDM4A protein affects the reaction [[cobaltous chloride results in decreased abundance of Oxygen] inhibits the reaction [[erastin results in increased lipid oxidation] which results in increased abundance of Malondialdehyde]]], in Cervix Uteri, Cell Line, Tumor (PMID 38727079)
- ferrostatin-1 inhibits the reaction [[erastin results in increased lipid oxidation] which results in increased abundance of Malondialdehyde], in Lens, Crystalline, Epithelial Cells, Cell Line (PMID 37648051)
- ferrostatin-1 inhibits the reaction [[erastin results in increased lipid oxidation] which results in increased abundance of Malondialdehyde], in Cervix Uteri, Cell Line, Tumor (PMID 38727079)
- ferrostatin-1 inhibits the reaction [[erastin results in increased lipid oxidation] which results in increased abundance of Malondialdehyde], in HeLa Cells (PMID 38727079)
- ferrostatin-1 promotes the reaction [[cobaltous chloride results in decreased abundance of Oxygen] inhibits the reaction [[erastin results in increased lipid oxidation] which results in increased abundance of Malondialdehyde]], in HeLa Cells (PMID 38727079)
- ferrostatin-1 promotes the reaction [[cobaltous chloride results in increased abundance of Oxygen] inhibits the reaction [[erastin results in increased lipid oxidation] which results in increased abundance of Malondialdehyde]], in Cervix Uteri, Cell Line, Tumor (PMID 38727079)
- KDM4A protein affects the reaction [[cobaltous chloride results in decreased abundance of Oxygen] inhibits the reaction [[erastin results in increased lipid oxidation] which results in increased abundance of Malondialdehyde]], in HeLa Cells (PMID 38727079)
- KDM4A protein affects the reaction [[cobaltous chloride results in decreased abundance of Oxygen] inhibits the reaction [[erastin results in increased lipid oxidation] which results in increased abundance of Malondialdehyde]], in Cervix Uteri, Cell Line, Tumor (PMID 38727079)
- liproxstatin-1 inhibits the reaction [[erastin results in increased lipid oxidation] which results in increased abundance of Malondialdehyde], in Tongue, Cell Line, Tumor (PMID 40009568)
- NNMT protein affects the reaction [[erastin results in increased lipid oxidation] which results in increased abundance of Lipid Peroxides], in Hep G2 Cells (PMID 39983889)
- NOTCH1 protein affects the reaction [[erastin results in increased lipid oxidation] which results in increased abundance of Malondialdehyde], in Salivary Glands, Cell Line, Tumor (PMID 38253083)
- SREBF1 protein affects the reaction [[erastin results in increased lipid oxidation] which results in increased abundance of Malondialdehyde], in Prostate, Cell Line, Tumor (PMID 39309439)
- erastin affects mitochondrion organization, in Prostate, Cell Line, Tumor, Mitochondria (PMID 39309439)
- erastin results in decreased mitochondrion organization, in Fibroblasts, Cell Line, Tumor (PMID 17568748)
- [Antineoplastic Agents, Immunological results in decreased susceptibility to Antineoplastic Agents, Immunological] promotes the reaction [erastin results in increased negative regulation of cell population proliferation], in Mammary Glands, Human, Cell Line, Tumor (PMID 35234341)
- erastin results in increased negative regulation of cell population proliferation, in Mammary Glands, Human, Cell Line, Tumor (PMID 35234341)
- Butyric Acid promotes the reaction [erastin results in increased negative regulation of glutathione biosynthetic process], in Lung (PMID 37341073)
- erastin results in increased negative regulation of glutathione biosynthetic process, in Lung (PMID 37341073)
- ATF3 protein promotes the reaction [[Butyric Acid co-treated with erastin] results in increased positive regulation of apoptotic process], in A549 Cells (PMID 37341073)
- [Butyric Acid co-treated with erastin] results in increased positive regulation of apoptotic process, in A549 Cells, Lung, Epithelial Cells, Cell Line, Tumor (PMID 37341073)
- BGN mRNA alternative form inhibits the reaction [erastin inhibits the reaction [[Antineoplastic Agents, Immunological results in decreased susceptibility to Antineoplastic Agents, Immunological] which results in increased positive regulation of cell population proliferation]], in Mammary Glands, Human, Cell Line, Tumor (PMID 35234341)
- erastin inhibits the reaction [[Antineoplastic Agents, Immunological results in decreased susceptibility to Antineoplastic Agents, Immunological] which results in increased positive regulation of cell population proliferation], in Mammary Glands, Human, Cell Line, Tumor (PMID 35234341)
- BGN mRNA alternative form inhibits the reaction [erastin results in increased positive regulation of ferroptosis], in Mammary Glands, Human, Cell Line, Tumor, Heterografts (PMID 35234341)
- BGN mRNA alternative form inhibits the reaction [[erastin results in increased positive regulation of ferroptosis] which results in increased abundance of 4-hydroxy-2-nonenal], in Mammary Glands, Human, Cell Line, Tumor, Heterografts (PMID 35234341)
- BGN mRNA alternative form inhibits the reaction [[erastin results in increased positive regulation of ferroptosis] which results in increased abundance of Ferrous Compounds], in Mammary Glands, Human, Cell Line, Tumor, Heterografts (PMID 35234341)
- BGN mRNA alternative form inhibits the reaction [[erastin results in increased positive regulation of ferroptosis] which results in increased abundance of Malondialdehyde], in Mammary Glands, Human, Cell Line, Tumor, Heterografts (PMID 35234341)
- Butyric Acid promotes the reaction [erastin results in increased positive regulation of ferroptosis], in Lung (PMID 37341073)
- Butyric Acid promotes the reaction [erastin results in increased positive regulation of ferroptosis], in A549 Cells, Lung, Epithelial Cells, Cell Line, Tumor (PMID 37341073)
- erastin results in increased positive regulation of ferroptosis, in Mammary Glands, Human, Cell Line, Tumor (PMID 35234341)
- erastin results in increased positive regulation of ferroptosis, in Mammary Glands, Human, Cell Line, Tumor, Heterografts (PMID 35234341)
- erastin results in increased positive regulation of ferroptosis, in Hep G2 Cells (PMID 37419272)
- erastin results in increased positive regulation of ferroptosis, in Kidney Tubules, Proximal, Cells, Cultured (PMID 38670420)
- erastin results in increased positive regulation of ferroptosis, in A549 Cells, Lung, Epithelial Cells, Cell Line, Tumor (PMID 37341073)
- [erastin results in increased positive regulation of ferroptosis] which results in increased abundance of 4-hydroxy-2-nonenal, in Mammary Glands, Human, Cell Line, Tumor, Heterografts (PMID 35234341)
- [erastin results in increased positive regulation of ferroptosis] which results in increased abundance of Ferrous Compounds, in Mammary Glands, Human, Cell Line, Tumor, Heterografts (PMID 35234341)
- [erastin results in increased positive regulation of ferroptosis] which results in increased abundance of Malondialdehyde, in Mammary Glands, Human, Cell Line, Tumor, Heterografts (PMID 35234341)
- leonurine inhibits the reaction [erastin results in increased positive regulation of ferroptosis], in Kidney Tubules, Proximal, Cells, Cultured (PMID 38670420)
- Resveratrol inhibits the reaction [erastin results in increased positive regulation of ferroptosis], in Hep G2 Cells (PMID 37419272)
- ATF3 protein promotes the reaction [[Butyric Acid co-treated with erastin] results in increased positive regulation of lipid catabolic process], in A549 Cells, Lung, Epithelial Cells, Cell Line, Tumor (PMID 37341073)
- [Butyric Acid co-treated with erastin] results in increased positive regulation of lipid catabolic process, in A549 Cells, Lung, Epithelial Cells, Cell Line, Tumor (PMID 37341073)
- Butyric Acid promotes the reaction [erastin results in increased positive regulation of lipid catabolic process], in A549 Cells, Lung, Epithelial Cells, Cell Line, Tumor (PMID 37341073)
- Butyric Acid promotes the reaction [erastin results in increased positive regulation of lipid catabolic process], in Lung (PMID 37341073)
- dorsomorphin inhibits the reaction [SIRT3 protein promotes the reaction [erastin results in increased positive regulation of lipid catabolic process]], in HCT116 Cells (PMID 39291655)
- erastin results in increased positive regulation of lipid catabolic process, in A549 Cells, Lung, Epithelial Cells, Cell Line, Tumor (PMID 37341073)
- erastin results in increased positive regulation of lipid catabolic process, in Lung (PMID 37341073)
- Sirolimus inhibits the reaction [SIRT3 protein promotes the reaction [erastin results in increased positive regulation of lipid catabolic process]], in HCT116 Cells (PMID 39291655)
- SIRT3 protein promotes the reaction [erastin results in increased positive regulation of lipid catabolic process], in HCT116 Cells (PMID 39291655)
- SLC7A11 protein inhibits the reaction [SIRT3 protein promotes the reaction [erastin results in increased positive regulation of lipid catabolic process]], in HCT116 Cells (PMID 39291655)
- ATF3 protein promotes the reaction [[Butyric Acid co-treated with erastin] results in increased positive regulation of reactive oxygen species biosynthetic process], in A549 Cells, Lung, Epithelial Cells, Cell Line, Tumor (PMID 37341073)
- [Butyric Acid co-treated with erastin] results in increased positive regulation of reactive oxygen species biosynthetic process, in A549 Cells, Lung, Epithelial Cells, Cell Line, Tumor (PMID 37341073)
- Butyric Acid promotes the reaction [erastin results in increased positive regulation of reactive oxygen species biosynthetic process], in A549 Cells, Lung, Epithelial Cells, Cell Line, Tumor (PMID 37341073)
- dorsomorphin inhibits the reaction [SIRT3 protein promotes the reaction [erastin results in increased positive regulation of reactive oxygen species biosynthetic process]], in HCT116 Cells (PMID 39291655)
- erastin results in increased positive regulation of reactive oxygen species biosynthetic process, in Hep G2 Cells (PMID 37419272)
- erastin results in increased positive regulation of reactive oxygen species biosynthetic process, in A549 Cells, Lung, Epithelial Cells, Cell Line, Tumor (PMID 37341073)
- Resveratrol inhibits the reaction [erastin results in increased positive regulation of reactive oxygen species biosynthetic process], in Hep G2 Cells (PMID 37419272)
- Sirolimus inhibits the reaction [SIRT3 protein promotes the reaction [erastin results in increased positive regulation of reactive oxygen species biosynthetic process]], in HCT116 Cells (PMID 39291655)
- SIRT3 protein promotes the reaction [erastin results in increased positive regulation of reactive oxygen species biosynthetic process], in HCT116 Cells (PMID 39291655)
- SLC7A11 protein inhibits the reaction [SIRT3 protein promotes the reaction [erastin results in increased positive regulation of reactive oxygen species biosynthetic process]], in HCT116 Cells (PMID 39291655)
- erastin results in increased reactive oxygen species biosynthetic process, in Skin, Cell Line, Tumor (PMID 24439385)
- erastin results in increased reactive oxygen species biosynthetic process, in Fibroblasts, Cell Line, Tumor, Mitochondria (PMID 17568748)
- erastin results in increased reactive oxygen species biosynthetic process, in Hep G2 Cells, Intracellular Space (PMID 31323261)
- erastin results in increased reactive oxygen species biosynthetic process, in Hep G2 Cells, Mitochondria (PMID 31323261)
- SESN2 protein inhibits the reaction [erastin results in increased reactive oxygen species biosynthetic process], in Hep G2 Cells, Intracellular Space (PMID 31323261)
- SESN2 protein inhibits the reaction [erastin results in increased reactive oxygen species biosynthetic process], in Hep G2 Cells, Mitochondria (PMID 31323261)
- astaxanthine inhibits the reaction [[erastin affects reactive oxygen species metabolic process] which results in increased abundance of Reactive Oxygen Species], in Lens, Crystalline, Epithelial Cells, Cell Line (PMID 37648051)
- bafilomycin A1 affects the reaction [PRKD2 protein affects the reaction [[erastin affects reactive oxygen species metabolic process] which results in increased abundance of Reactive Oxygen Species]], in Lung, Cell Line, Tumor (PMID 37951334)
- bafilomycin A1 affects the reaction [PRKD2 protein affects the reaction [[erastin affects reactive oxygen species metabolic process] which results in increased abundance of Reactive Oxygen Species]], in A549 Cells (PMID 37951334)
- CRT 0066101 promotes the reaction [[erastin affects reactive oxygen species metabolic process] which results in increased abundance of Reactive Oxygen Species], in A549 Cells (PMID 37951334)
- CRT 0066101 promotes the reaction [[erastin affects reactive oxygen species metabolic process] which results in increased abundance of Reactive Oxygen Species], in Lung, Cell Line, Tumor (PMID 37951334)
- erastin affects reactive oxygen species metabolic process, in A549 Cells (PMID 37951334)
- erastin affects reactive oxygen species metabolic process, in Lung, Cell Line, Tumor (PMID 37951334)
- erastin affects reactive oxygen species metabolic process, in Lens, Crystalline, Epithelial Cells, Cell Line (PMID 37648051)
- [erastin affects reactive oxygen species metabolic process] which results in increased abundance of Reactive Oxygen Species, in A549 Cells (PMID 37951334)
- [erastin affects reactive oxygen species metabolic process] which results in increased abundance of Reactive Oxygen Species, in Lung, Cell Line, Tumor (PMID 37951334)
- [erastin affects reactive oxygen species metabolic process] which results in increased abundance of Reactive Oxygen Species, in Lens, Crystalline, Epithelial Cells, Cell Line (PMID 37648051)
- [erastin affects reactive oxygen species metabolic process] which results in increased abundance of Reactive Oxygen Species, in Kidney Tubules, Proximal, Cells, Cultured (PMID 38670420)
- erastin results in increased reactive oxygen species metabolic process, in PC-3 Cells (PMID 39309439)
- erastin results in increased reactive oxygen species metabolic process, in Prostate, Cell Line, Tumor (PMID 39309439)
- erastin results in increased reactive oxygen species metabolic process, in Tongue, Cell Line, Tumor (PMID 40009568)
- [erastin results in increased reactive oxygen species metabolic process] which results in increased abundance of Reactive Oxygen Species, in PC-3 Cells (PMID 39309439)
- [erastin results in increased reactive oxygen species metabolic process] which results in increased abundance of Reactive Oxygen Species, in Prostate, Cell Line, Tumor (PMID 39309439)
- [erastin results in increased reactive oxygen species metabolic process] which results in increased abundance of Reactive Oxygen Species, in Tongue, Cell Line, Tumor (PMID 40009568)
- ferrostatin-1 inhibits the reaction [[erastin affects reactive oxygen species metabolic process] which results in increased abundance of Reactive Oxygen Species], in Lens, Crystalline, Epithelial Cells, Cell Line (PMID 37648051)
- ferrostatin-1 inhibits the reaction [[erastin results in increased reactive oxygen species metabolic process] which results in increased abundance of Reactive Oxygen Species], in Prostate, Cell Line, Tumor (PMID 39309439)
- FTH1 protein affects the reaction [PRKD2 protein inhibits the reaction [[erastin affects reactive oxygen species metabolic process] which results in increased abundance of Reactive Oxygen Species]], in Lung, Cell Line, Tumor (PMID 37951334)
- leonurine inhibits the reaction [[erastin affects reactive oxygen species metabolic process] which results in increased abundance of Reactive Oxygen Species], in Kidney Tubules, Proximal, Cells, Cultured (PMID 38670420)
- liproxstatin-1 inhibits the reaction [[erastin results in increased reactive oxygen species metabolic process] which results in increased abundance of Reactive Oxygen Species], in Tongue, Cell Line, Tumor (PMID 40009568)
- PRKD2 protein affects the reaction [[erastin affects reactive oxygen species metabolic process] which results in increased abundance of Reactive Oxygen Species], in A549 Cells (PMID 37951334)
- PRKD2 protein affects the reaction [[erastin affects reactive oxygen species metabolic process] which results in increased abundance of Reactive Oxygen Species], in Lung, Cell Line, Tumor (PMID 37951334)
- PRKD2 protein inhibits the reaction [[erastin affects reactive oxygen species metabolic process] which results in increased abundance of Reactive Oxygen Species], in Lung, Cell Line, Tumor (PMID 37951334)
- astaxanthine inhibits the reaction [erastin affects regulation of mitochondrial membrane potential], in Lens, Crystalline, Epithelial Cells, Cell Line, Mitochondria (PMID 37648051)
- erastin affects regulation of mitochondrial membrane potential, in Lens, Crystalline, Epithelial Cells, Cell Line, Mitochondria (PMID 37648051)
- ferrostatin-1 inhibits the reaction [erastin affects regulation of mitochondrial membrane potential], in Lens, Crystalline, Epithelial Cells, Cell Line, Mitochondria (PMID 37648051)
- erastin results in decreased wound healing, spreading of cells, in Human Umbilical Vein Endothelial Cells (PMID 38727095)
- picein inhibits the reaction [erastin results in decreased wound healing, spreading of cells], in Human Umbilical Vein Endothelial Cells (PMID 38727095)
